4-nitroaniline
Homo sapiens, Comparative Toxicogenomics Database, MeSH C019498

4-nitroaniline results in decreased expression of mRNA:
- IL1B (PMID 29594315)

Interactions in context:
- BCL2 protein inhibits the reaction [Resveratrol promotes the reaction [[CASP3 protein results in increased cleavage of aspartyl-glutamyl-valyl-aspartyl-p-nitroanilide] which results in increased chemical synthesis of 4-nitroaniline]] (PMID 11577002)
- C1S protein results in increased hydrolysis of 4-nitroaniline analog (PMID 3495295)
- Resveratrol promotes the reaction [[CASP3 protein results in increased cleavage of aspartyl-glutamyl-valyl-aspartyl-p-nitroanilide] which results in increased chemical synthesis of 4-nitroaniline] (PMID 11577002)
- [4-nitroaniline co-treated with lipopolysaccharide, E. coli O26-B6] results in decreased expression of CXCL8 mRNA (PMID 29594315)
- benzyloxycarbonylleucyl-leucyl-leucine aldehyde promotes the reaction [[DPP7 protein results in increased cleavage of Dipeptides] which results in increased abundance of 4-nitroaniline] (PMID 16725115)
- [DPP7 protein results in increased cleavage of Dipeptides] which results in increased abundance of 4-nitroaniline (PMID 16725115)
- Etoposide promotes the reaction [[DPP7 protein results in increased cleavage of Dipeptides] which results in increased abundance of 4-nitroaniline] (PMID 16725115)
- Nigericin promotes the reaction [[DPP7 protein results in increased cleavage of Dipeptides] which results in increased abundance of 4-nitroaniline] (PMID 16725115)
- UAMC00039 inhibits the reaction [[DPP7 protein results in increased cleavage of Dipeptides] which results in increased abundance of 4-nitroaniline] (PMID 16725115)
- [4-nitroaniline co-treated with Ionomycin co-treated with Tetradecanoylphorbol Acetate] results in decreased expression of IFNG mRNA (PMID 29594315)
- [4-nitroaniline co-treated with Ionomycin co-treated with Tetradecanoylphorbol Acetate] results in decreased expression of IL2 mRNA (PMID 29594315)
- 4-nitroaniline binds to and results in decreased activity of KLK1 protein (PMID 11151026)
- KLK1 protein affects the metabolism of 4-nitroaniline analog (PMID 2330740)
- [MPO protein co-treated with Hydrogen Peroxide co-treated with 5,5-dimethyl-1-pyrroline-1-oxide] results in increased metabolism of 4-nitroaniline (PMID 20199096)
- [[MPO protein co-treated with Hydrogen Peroxide co-treated with 5,5-dimethyl-1-pyrroline-1-oxide] results in increased metabolism of 4-nitroaniline] which results in increased expression of MPO protein modified form (PMID 20199096)
